NOTCH2NL: innate immunity interactions
Curated in InnateDB. Organism: Homo sapiens.

- AES interacts with NOTCH2NL (physical association). two hybrid, PMID 25416956
- ALDH3B1 interacts with NOTCH2NL (physical association). two hybrid, PMID 25416956
- BMP7 interacts with NOTCH2NL (physical association). two hybrid, PMID 25416956